Curated chemical-gene interactions, Comparative Toxicogenomics Database
Organism: Homo sapiens

The compound results in increased stability of protein:
- ALAS1 (PMID 21659532)

The compound results in increased expression of mRNA:
- CXCL8 (PMID 12208513)

The compound results in decreased secretion of protein:
- FN1 (PMID 11594554)

The compound results in increased expression of protein:
- HIF1A (PMID 25192544)

The compound results in increased activity of protein:
- PPARG (PMID 15707588)

Interactions in context:
- the compound inhibits the reaction [Heme results in decreased expression of ALAS1 protein] (PMID 21659532)
- [the compound results in decreased activity of LONP1 protein] which results in increased stability of ALAS1 protein (PMID 21659532)
- the compound inhibits the reaction [Vitamin A results in decreased expression of CTNNB1 protein] (PMID 17219422)
- Acetylcysteine inhibits the reaction [the compound results in increased expression of CXCL8 mRNA] (PMID 12208513)
- Antimycin A inhibits the reaction [the compound results in increased expression of CXCL8 mRNA] (PMID 12208513)
- diphenyleneiodonium inhibits the reaction [the compound results in increased expression of CXCL8 mRNA] (PMID 12208513)
- Glutathione inhibits the reaction [the compound results in increased expression of CXCL8 mRNA] (PMID 12208513)
- Rotenone inhibits the reaction [the compound results in increased expression of CXCL8 mRNA] (PMID 12208513)
- the compound inhibits the reaction [scutellarin inhibits the reaction [[cobaltous chloride co-treated with Glucose] results in increased expression of HIF1A protein]] (PMID 25192544)
- the compound inhibits the reaction [scutellarin results in decreased expression of HIF1A protein] (PMID 25192544)
- the compound promotes the reaction [15-deoxy-delta(12,14)-prostaglandin J2 results in increased activity of PPARG protein] (PMID 15707588)
- the compound promotes the reaction [Alitretinoin results in increased activity of PPARG protein] (PMID 15707588)
- the compound results in increased stability of and results in increased expression of RXRA protein (PMID 15707588)

Compound: MG 262 (MeSH C423917)
